Glycine biosynthesis in Helicobacter acinonychis (strain Sheeba)

Class: Amino-acid biosynthesis

Sub-pathway: glycine from L-serine
Step 1 of 1: Serine hydroxymethyltransferase, gene glyA (Hac_0369), UniProt Q17YS0, EC 2.1.2.1
  (6R)-5,10-methylene-5,6,7,8-tetrahydrofolate + glycine + H2O = (6S)-5,6,7,8-tetrahydrofolate + L-serine [RHEA:15481]
  Cofactors: pyridoxal 5'-phosphate
  Location: Cytoplasm
  Function: Catalyzes the reversible interconversion of serine and glycine with tetrahydrofolate (THF) serving as the one-carbon carrier. This reaction serves as the major source of one-carbon groups required for the biosynthesis of purines, thymidylate, methionine, and other important biomolecules. Also exhibits THF-independent aldolase activity toward beta-hydroxyamino acids, producing glycine and aldehydes, via a retro-aldol mechanism.
  Evidence for the pathway: by sequence model
